3-phenoxybenzoic acid
Rattus norvegicus, Comparative Toxicogenomics Database, MeSH C017618

3-phenoxybenzoic acid results in increased expression of mRNA:
- Cyp4a1 (PMID 32040184)

3-phenoxybenzoic acid results in decreased activity of protein:
- Esr1 (PMID 20410157)

Interactions in context:
- 3-phenoxybenzoic acid inhibits the reaction [Estradiol results in increased expression of ESR1 mRNA] (PMID 24388911)
- 3-phenoxybenzoic acid inhibits the reaction [Hydrocortisone results in increased expression of PCK1 mRNA] (PMID 26647222)
- 3-phenoxybenzoic acid binds to and results in increased activity of PPARA protein (PMID 31538121)
